Equation: (+)-larreatricin + AH2 + O2 = (+)-3'-hydroxylarreatricin + A + H2O
Left side:
- (+)-larreatricin: CHEBI:67153; formula C18H20O3, charge 0; SMILES C[C@@H]1[C@H](C)[C@H](c2ccc(O)cc2)O[C@H]1c1ccc(O)cc1
- AH2 [hydrogen donor]: CHEBI:17499; formula H2R, charge 0; SMILES [H]*[H]
- O2 [dioxygen]: CHEBI:15379; formula O2, charge 0; SMILES O=O
Right side:
- (+)-3'-hydroxylarreatricin: CHEBI:67154; formula C18H20O4, charge 0; SMILES C[C@@H]1[C@H](C)[C@H](c2ccc(O)cc2)O[C@H]1c1ccc(O)c(O)c1
- A [hydrogen acceptor]: CHEBI:13193; formula R, charge 0; SMILES *
- H2O [water]: CHEBI:15377; formula H2O, charge 0; SMILES O
Reaction SMILES (left to right): C[C@@H]1[C@H](C)[C@H](C2=CC=C(O)C=C2)O[C@H]1C1=CC=C(O)C=C1.[H]*[H].O=O>>C[C@@H]1[C@H](C)[C@H](C2=CC=C(O)C=C2)O[C@H]1C1=CC=C(O)C(O)=C1.*.[H]O[H]
Status: approved, chemically balanced.

Enzymes curated in Swiss-Prot (1 proteins, 1 organisms):
- Larrea tridentata (Creosote bush) (Zygophyllum tridentatum): (Q6UIL3; experimental; PMID:12960376)

Literature: PMID:12960376

Enzyme classification: EC 1.14.99.47, (+)-larreatricin hydroxylase
Cross-references: MetaCyc RXN-13434; KEGG R10193
Rhea entry RHEA:34259.
